# Tryptamine <=> Physostigmine
KEGG reaction R08481

Equation
Tryptamine <=> Physostigmine

Compounds
  Tryptamine (C00398, C10H12N2)
  Physostigmine (C06535, C15H21N3O2)

Substrate-product pairs
  Tryptamine / Physostigmine (RC02172)

Pathways
  Indole alkaloid biosynthesis (map00901)

Comment
  multi-step reaction
  incomplete reaction
